Type: synthetic organic

Targets:
ATR checkpoint kinase [ATR] (inhibitor, inhibition; pIC50 7.3; human; PMID 39630604)
ATR checkpoint kinase [ATR] (inhibitor, inhibition; pIC50 7.6; human; PMID 39630604)

Ligand: alnodesertib